One subsystem of iY75_1357, a genome-scale metabolic model of Escherichia coli str. K-12 substr. W3110: 384 reactions.

Boundary reactions, extracellular space, leaves the system: 5-Dehydro-D-gluconate; 5-Methylthio-D-ribose; L-alanine-D-glutamate; 4-Aminobutanoate; 4-Hydroxyphenylacetaldehyde; L-alanine-D-glutamate-meso-2,6-diaminoheptanedioate-D-alanine; L-alanine-D-glutamate-meso-2,6-diaminoheptanedioate; Acetoacetate; L-alanine-L-glutamate; Acetate; Acetaldehyde; N-Acetyl-D-galactosamine; N-Acetyl-D-galactosamine 1-phosphate; N-Acetyl-D-glucosamine; (enterobacterial common antigen)x4 core oligosaccharide lipid A; N-Acetyl-D-glucosamine 1-phosphate; Phosphoethanolamine KDO(2)-lipid (A); (R)-Propane-1,2-diol; (S)-Propane-1,2-diol; 1,4-alpha-D-glucan; Enterochelin; Ethanolamine; 1,5-Diaminopentane; Ethanesulfonate; Ethanol; D-Fructose 6-phosphate; Formaldehyde; 2',3'-Cyclic AMP; 2',3'-Cyclic CMP; 2',3'-Cyclic GMP; 2',3'-Cyclic UMP; 2,3-diaminopropionate; Meso-2,6-Diaminoheptanedioate; 2-Dehydro-3-deoxy-D-gluconate; 3,4-Dihydroxyphenylacetaldehyde; Fe(III)dicitrate; Ferric 2,3-dihydroxybenzoylserine; Fe(III)hydroxamate; 3 AMP; 3 CMP; Fe(III)hydoxamate, unloaded; N-Acetyl-D-mannosamine; Ferrichrome; Ferrichrome minus Fe(III); Guanosine 3 phosphate; 3-hydroxycinnamic acid; 3-Hydroxypropanoate; 3-(3-hydroxy-phenyl)propionate; 3 UMP; Fe-enterobactin; Generic ferrioxamine-Fe-III; N-Acetylmuramate; Ferroxamine minus Fe(3); N-Acetylneuraminate; Formate; 4-Amino-4-deoxy-L-arabinose modified core oligosaccharide lipid A; D-Fructose; L-Isoleucine; Fructoselysine; D-Fructuronate; L-Fucose; IMP; Indole; Myo-Inositol; Inosine; Fumarate; Fusidic acid; Isethionic acid; O-Acetyl-L-serine; KDO(2)-lipid IV(A); D-Glucose 1-phosphate; Sn-Glycero-3-phosphocholine; Sn-Glycero-3-phosphoethanolamine; D-Lactate; Glycerophosphoglycerol; L-Lactate; Sn-Glycero-3-phospho-1-inositol; Adenine; Glycerophosphoserine; D-Glucose 6-phosphate; Lactose; L-Leucine; KDO(2)-lipid (A); D-Galactose; Cold adapted KDO(2)-lipid (A); Adenosine; Lipoate; Beta D-Galactose; Alpha-D-Galactose 1-phosphate; L-Lysine; Adenosylcobalamin; L-Lyxose; D-Malate; D-Galactarate; D-Galactonate; L-Galactonate; Galactitol; D-Galacturonate; D-Glucosamine; L-Malate; Maltose; Maltohexaose; Maltopentaose; D-Glucosamine 6-phosphate; Gamma-butyrobetaine; GDP; Silver; D-Gluconate; Maltotriose; Maltotetraose; D-Glucarate; Agmatine; D-Glucuronate; D-Glucuronate 1-phosphate; D-Mannose; D-Mannose 6-phosphate; 2(alpha-D-Mannosyl)-D-glycerate; Melibiose; L-Glutamine; L-Glutamate; Methanol; Glycine; 2-Oxoglutarate; D-Glyceraldehyde; Glycine betaine; D-Methionine; L-Methionine; L-methionine-R-sulfoxide; Glycerol; (R)-Glycerate; L-Methionine Sulfoxide; Glycerol 2-phosphate; Glycerol 3-phosphate; Minocycline; Myo-Inositol hexakisphosphate; Glycolate; GMP; S-Methyl-L-methionine; Beta-Alanine; D-Mannitol; Guanosine; Oxidized glutathione; Reduced glutathione; GTP; Methanesulfonate; Guanine; D-Alanine; Hydrogen; Nitrous oxide; Nicotinate.
Boundary reactions, extracellular space, leaves the system: L-Alanine; Hydrogen peroxide; Hydrogen sulfide; NMN; Nitric oxide; D-Alanyl-D-alanine; Nitrite; Hepta-acylated core oligosaccharide lipid A (E. coli); Hepta-acylated KDO(2)-lipid (A); Nitrate; D-Allose; Novobiocin; (O16 antigen)x4 core oligosaccharide lipid A; Superoxide anion; Octadecanoate (n-C18:0); Octadecenoate (n-C18:1); Hexadecanoate (n-C16:0); Hexadecenoate (n-C16:1); Mercury charged 2; L-Histidine; L-Homoserine; Hexanoate (n-C6:0); Hypoxanthine; Octanoate (n-C8:0); Ornithine; L-Idonate; Allantoin; Orotate; Phenylacetaldehyde; AMP; Phenethylamine; D-Ribose; L-Rhamnose; L-Phenylalanine; N-Acetyl-D-glucosamine(anhydrous)N-Acetylmuramic acid; Protoheme; D-Sorbitol; (R)-Pantothenate; D-Serine; L-Arabinose; L-Serine; Propionate (n-C3:0); Propanal; Arbutin; Phenylpropanoate; Phosphonate; Shikimate; Sulfur dioxide; Sulfite; L-Proline; L-Prolinylglycine; Psicoselysine; Aerobactin minus Fe3; Spermidine; Succinate; O-Phospho-L-serine; Putrescine; Pyridoxamine; Pyridoxal; Sucrose; Aerobactin; Sulfoacetate; Pyridoxine; Pyruvate; D-tartrate; L-Arginine; L-tartrate; Taurine; Quinate; Alpha-D-Ribose 5-phosphate; Rifampin; Thiocyanate; L-Ascorbate; Thiamin; L-Threonine; L-Asparagine; L-Threonine O-3-phosphate; Thymine; Arsenite; Thymidine; Trimethylamine; Trimethylamine N-oxide; Trehalose; L-Tryptophan; Thiosulfate; L-Aspartate; Tetradecanoate (n-C14:0); Tetradecenoate (n-C14:1); Biotin; Tetracycline; Tyramine; L-Tyrosine; Phosphotyrosine; Butyrate (n-C4:0); UDP-N-acetyl-D-glucosamine; UDP-N-acetyl-D-galactosamine; Butanesulfonate; UDPglucose; UDPgalactose; UDP-D-glucuronate; UMP; Uracil; Urea; Uridine; L-Valine; Xanthine; Cobinamide; Xanthosine 5'-phosphate; Xanthosine; D-Xylose; L-Xylulose; Cadmium; Cys Gly; Choline; N,N'-diacetylchitobiose; Citrate; Chloramphenicol; CMP; Core oligosaccharide lipid A; Core oligosaccharide lipid A diphosphate; Coprogen; Coprogen unloaded (no Fe(III)); L-Carnitine; D-Carnitine; Cytosine; Cu+; Hydrogen cyanide; Cyanate; D-Cysteine; L-Cysteine; Cytidine; Deoxyadenosine; DAMP; Decanoate (n-C10:0); DCMP; Deoxycytidine; Dodecanoate (n-C12:0); DGMP; Deoxyguanosine; Dihydroxyacetone; DIMP C10H12N4O7P; Deoxyinosine; Dimethyl sulfide; Dimethyl sulfoxide; Dopamine; Doxorubicin; DTMP; DUMP; Deoxyuridine; Diacetyl C4H6O2.
Boundary reactions, extracellular space, leaves the system: 4-Hydroxyphenylacetate; 4-Aminobenzoate; Cis-Aconitate; Ferrioxamine-B; Tricarballylate; Trithionate; 4-Hydroxy-L-threonine; Ferrioxamine-E-fe; Ferrioxamine-E; Phosphoenolpyruvate; 2-3-dihydroxybenzoylserine trimer; Tetrathionate; Salmochelin-S4; D-Tagatose; Oxaloacetate; Salmochelin-S2-Fe-III; L Cystine; 2-3-dihydroxybenzoylserine trimer-Fe-III; Deoxyribose; Ferrioxamine-B-fe; Salmochelin-S4-Fe-III; D-Glycerate 2-phosphate; Formamide; Cellobiose; Membrane LPS mixture; Salmochelin-SX; 2-Aminoethylphosphonate; Isocitrate; O-antigen-x20-core-oligosaccharide-lipid-A; Residual-atoms-of-reaction-DMBZIDSYN; R R 2 3 Butanediol C4H10O2; Salmochelin-S2; N Ribosylnicotinamide; Aminoimidazole-riboside; 1-deoxy-D-xylulose; 3-Phospho-D-glycerate; Undecaprenyl diphosphate galactose-rhamnose-mannose-abequose; Ferrioxamine-G-fe; Ribitol; Undecaprenyl diphosphate galactose-rhamnose-mannose-abequose-acetyl; L-gulonate; Ferrioxamine-G; Benzoate; 1,3-Propanediol; D-Arabitol; Iron; KO-KDO-LIPID A; 3 Hydroxyphenylacetic acid; O6 antigen x4 core oligosaccharide lipid A; 4 Hydroxyphenylacetic acid; 3 Nitrotyramine; 6 Aminopenicillanic acid; Penicillin G; Phenylacetic acid; Salicin; D Galactosamine; Raffinose; D Arabinose.
Boundary reactions, extracellular space, both ways: Fe2+; Iron (Fe3+); Potassium; D-Glucose; Magnesium; Manganese; Molybdate; H+; Sodium; Ammonium; Nickel; H2O; O2; Phosphate; Selenate; Selenite; Sulfate; Tungstate; Calcium; Zinc; Cob(I)alamin; Chloride; CO2; Co2+; Copper.
Boundary reactions, extracellular space, closed by default: Chitobiose.

Subsystem: Extracellular exchange